MNXR199682: reaction in the MetaNetX namespace

Reaction: UDP + a [protein with EGF-like domain]-3-O-[beta-D-galactosyl-(1->4)-N-acteyl-beta-D-glucosaminyl-(1->3)-alpha-L-fucosyl]-(L-serine/L-threonine) + H(+) = UDP-alpha-D-galactose + a [protein with EGF-like domain]-3-O-[N-acteyl-beta-D-glucosaminyl-(1->3)-alpha-L-fucosyl]-(L-serine/L-threonine)
Mass and charge balanced.
Compounds:
- UDP (MNXM1102128; chebi:58223), C9H11N2O12P2, charge -3, SMILES O=C1C=CN([C@@H]2O[C@H](COP(=O)([O-])OP(=O)([O-])[O-])[C@@H](O)[C@H]2O)C(=O)N1
- a [protein with EGF-like domain]-3-O-[beta-D-galactosyl-(1->4)-N-acteyl-beta-D-glucosaminyl-(1->3)-alpha-L-fucosyl]-(L-serine/L-threonine) (MNXM1562861; metacycM:EGF-Domain-Protein-Gal-GlcNAC-beta13-Fuc-Ser-Thr), C23H37N2O16*3, charge 0, SMILES [*]N[C@H](C([*])=O)C([*])O[C@@H]1O[C@@H](C)[C@@H](O)[C@@H](O[C@H]2O[C@H](CO)[C@@H](O[C@@H]3O[C@H](CO)[C@H](O)[C@H](O)[C@H]3O)[C@H](O)[C@H]2NC(C)=O)[C@@H]1O
- H(+) (MNXM1; mnx:PROTON), H, charge 1, SMILES [H+]
- UDP-alpha-D-galactose (MNXM1104754; chebi:66914), C15H22N2O17P2, charge -2, SMILES O=C1C=CN([C@@H]2O[C@H](COP(=O)([O-])OP(=O)([O-])O[C@H]3O[C@H](CO)[C@H](O)[C@H](O)[C@H]3O)[C@@H](O)[C@H]2O)C(=O)N1
- a [protein with EGF-like domain]-3-O-[N-acteyl-beta-D-glucosaminyl-(1->3)-alpha-L-fucosyl]-(L-serine/L-threonine) (MNXM1562862; metacycM:EGF-Domain-Protein-GlcNAC-beta13-Fuc-Ser-Thr), C17H27N2O11*3, charge 0, SMILES [*]N[C@H](C([*])=O)C([*])O[C@@H]1O[C@@H](C)[C@@H](O)[C@@H](O[C@H]2O[C@H](CO)[C@@H](O)[C@H](O)[C@H]2NC(C)=O)[C@@H]1O
EC numbers: 2.4.1

The same reaction in each source database:
- MetaCyc RXN-22965: UDP-alpha-D-galactose + a [protein with EGF-like domain]-3-O-[N-acteyl-beta-D-glucosaminyl-(1->3)-alpha-L-fucosyl]-(L-serine/L-threonine) => UDP + a [protein with EGF-like domain]-3-O-[beta-D-galactosyl-(1->4)-N-acteyl-beta-D-glucosaminyl-(1->3)-alpha-L-fucosyl]-(L-serine/L-threonine) + H+
